Variant: BRCA1 mutation
KEGG variant 672v1, Homo sapiens
Type: Loss of function
Gene: BRCA1  BRCA1 DNA repair associated

Variations:
mutations; OmimVar: 113705

Networks:
Double-strand break repair (nt06506)
Interstrand crosslink repair (nt06508)

Diseases:
Pancreatic cancer (H00019)
Breast cancer (H00031)
Fanconi anemia (H00238)
Familial breast-ovarian cancer (H02531)

References:
Simard J et al. Common origins of BRCA1 mutations in Canadian breast and ovarian cancer families. Nat Genet 8:392-8 (1994) PMID:7894492
Tarsounas M and Sung P. The antitumorigenic roles of BRCA1-BARD1 in DNA repair and replication. Nat Rev Mol Cell Biol 21:284-299 (2020) PMID:32094664
